A KEGG ortholog group

[Functional classification]
  KEGG Orthology (KO) > Brite Hierarchies > Protein families: signaling and cellular processes > Transporters
  Transporters > Other transporters > Pores ion channels

Name of this ortholog: Fe(3+) dicitrate transport protein
KEGG ortholog K16091
Symbol: fecA

[Genes in model organisms]
  Escherichia coli K-12 MG1655: fecA
  Pseudomonas aeruginosa PAO1: PA3268, fecA

[Cross-references]
  COG: COG4772
  GO: 0015343
  TC: 1.B.14.1.14

[References]
  Noinaj N et al. TonB-dependent transporters: regulation, structure, and function. Annu Rev Microbiol 64:43-60 (2010) doi:10.1146/annurev.micro.112408.134247
  Krewulak KD and Vogel HJ. Structural biology of bacterial iron uptake. Biochim Biophys Acta 1778:1781-804 (2008) doi:10.1016/j.bbamem.2007.07.026
  Sen TZ et al. Predicting the complex structure and functional motions of the outer membrane transporter and signal transducer FecA. Biophys J 94:2482-91 (2008) doi:10.1529/biophysj.107.116046
